MNXR192630: O3-acetyl-L-serine acetate-lyase (adding 3,4-dihydroxypyridin-1-yl)

Reaction: L-mimosine + H(+) + acetate = O-acetyl-L-serine + 3-hydroxy-4H-pyrid-4-one
Mass and charge balanced.
EC numbers: 2.5.1.52 (L-mimosine synthase)

The same reaction in each source database:
- KEGG R04091 (O3-acetyl-L-serine acetate-lyase (adding 3,4-dihydroxypyridin-1-yl)): O-Acetyl-L-serine + 3,4-Dihydroxypyridine + H+ <=> 3-(3,4-Dihydroxypyridin-1-yl)-L-alanine + Acetate
- MetaCyc RXN-7461: O-acetyl-L-serine + pyridine-3,4-diol => L-mimosine + 2 H+ + acetate
- Rhea 12693: 3,4-dihydroxypyridine + O-acetyl-L-serine = 3-(3,4-dihydroxypyridin-1-yl)-L-alanine + acetate + H(+)
- ModelSEED rxn02862 (O3-Acetyl-L-serine acetate-lyase (adding 3,4-dihydroxypyridin-1-yl); R04091): O-Acetyl-L-serine + 3,4-Dihydroxypyridine = Acetate + 2 H+ + 3-(3,4-Dihydroxypyridin-1-yl)-L-alanine
- ModelSEED rxn24297 (L-mimosine synthase; 3-O-acetyl-L-serine:3,4-dihydroxypyridine 1-(2-amino-2-carboxyethyl)transferase; O3-acetyl-L-serine acetate-lyase (adding 3,4-dihydroxypyridin-1-yl); O3-acetyl-L-serine:3,4-dihydroxypyridine 1-(2-amino-2-carboxyethyl)transferase; RXN-7461.c): O-Acetyl-L-serine + 3,4-Dihydroxypyridine = Acetate + H+ + L-Mimosine
